Organism: Drosophila melanogaster
Assembly: Heterotetramer

Components:
tetra-mu3-sulfido-tetrairon (CHEBI:49883), 1 copy
PolA1 (DNA polymerase alpha catalytic subunit, UniProt P26019), 1 copy
Prim1 (DNA primase small subunit, UniProt Q24317), 1 copy
PolA2 (DNA polymerase alpha subunit B, UniProt Q9VB62), 1 copy
Prim2 (DNA primase large subunit, UniProt Q9VPH2), 1 copy

EC: 2.7.7.7
Rhea reactions: RHEA:22508
Evidence: biological system reconstruction evidence based on inference from background scientific knowledge used in manual assertion (ECO:0005547)
References: PMID 12806117, PMID 31933406, PMID 2128488

Complex: DNA polymerase alpha:primase complex
Complex Portal accession: CPX-2090
Also called: DPOLA-DPOA2-PRI1-PRI2 complex; Alpha DNA polymerase:primase complex; heterotetrameric polymerase alpha holoenzyme; pol-prim; primosome; Pol alpha-primase complex; polymerase alpha-primase complex

Initiates DNA replication by synthesizing short RNA primers on the leading and lagging strand templates in a minimum of five steps: template binding, NTP binding, dinucleotide formation, extension to a functional RNA primer, and primer transfer to the PolA1 catalytic site for elongation into hybrid primers of about 35 nucleotides.

Gene Ontology: DNA-directed 5'-3' RNA polymerase activity (GO:0003899); alpha DNA polymerase:primase complex (GO:0005658); DNA replication initiation (GO:0006270); single-stranded DNA binding (GO:0003697)